Organism: Escherichia coli O157:H7

Sub-pathway: alpha-D-mannose 1-phosphate from D-fructose 6-phosphate
Step 2 of 2: Phosphomannomutase, gene manB (Z3194), UniProt O85343, EC 5.4.2.8
  alpha-D-mannose 1-phosphate = D-mannose 6-phosphate [RHEA:11140]
  Cofactors: Mg(2+)

Sub-pathway: GDP-alpha-D-mannose from alpha-D-mannose 1-phosphate (GTP route)
Step 1 of 1: Mannose-1-phosphate guanylyltransferase 1, gene manC1 (Z3213), UniProt Q8X7P1, EC 2.7.7.13
  alpha-D-mannose 1-phosphate + GTP + H(+) = GDP-alpha-D-mannose + diphosphate [RHEA:15229]
Step 1 of 1: Mannose-1-phosphate guanylyltransferase 2, gene manC2 (Z3195), UniProt O85342, EC 2.7.7.13
  alpha-D-mannose 1-phosphate + GTP + H(+) = GDP-alpha-D-mannose + diphosphate [RHEA:15229]

Pathway: GDP-alpha-D-mannose biosynthesis (nucleotide-sugar biosynthesis) in Escherichia coli O157:H7.
